Reactions recorded in ECMDB (Escherichia coli K-12 MG1655)

L-Aspartic acid + Adenosine triphosphate + Citrulline <=> Adenosine monophosphate + Argininosuccinic acid + Hydrogen ion + Pyrophosphate
Adenosine triphosphate + 5-Thymidylic acid <=> ADP + dTDP (R02094; PMID 22102590, 21988831)
4,5-Dihydroorotic acid + Water <=> Ureidosuccinic acid + Hydrogen ion
Oxygen + 4 Fe2+ + 4 Hydrogen ion <=> 4 Fe3+ + 2 Water
Carbamoylphosphate + Ornithine + L-Ornithine <=> Citrulline + Hydrogen ion + Phosphate
Guanosine triphosphate + D-Mannose 1-phosphate <=> Pyrophosphate + Guanosine diphosphate mannose
L-Glutamate + UDP-4-Keto-pyranose <=> alpha-Ketoglutarate + Uridine 5''-diphospho-{beta}-4-deoxy-4-amino-L-arabinose
NAD + Uridine diphosphate glucuronic acid => Carbon dioxide + NADH + UDP-4-Keto-pyranose
Adenosine triphosphate + Fructose 1-phosphate <=> ADP + beta-D-Fructose 1,6-bisphosphate
Adenosine triphosphate + Glycerol <=> ADP + Glycerol 3-phosphate + Hydrogen ion
Glycerol 3-phosphate + FAD <=> Dihydroxyacetone phosphate + FADH2
Adenosine triphosphate + 1,2-Diacyl-sn-glycerol <=> ADP + PA(16:0/16:0)
Adenosine triphosphate + Thiamine <=> ADP + Hydrogen ion + Thiamine monophosphate (R02134; PMID 22102590, 21988831)
NMN + Water <=> Nicotinamide ribotide + Ammonia
S-Adenosylmethionine + Protein L-isoaspartate <=> S-Adenosylhomocysteine + Protein L-isoaspartate methyl ester
Deoxyadenosine monophosphate + Water => Deoxyadenosine + Phosphate
2-Phospho-4-(cytidine 5'-diphospho)-2-C-methyl-D-erythritol <=> 2-C-Methyl-D-erythritol-2,4-cyclodiphosphate + Cytidine monophosphate
S-Formylglutathione + Water <=> Formic acid + Glutathione + Hydrogen ion
Ethanol + NAD <=> Acetaldehyde + Hydrogen ion + NADH
2-Phospho-D-glyceric acid <=> Water + Phosphoenolpyruvic acid
D-Arabinose 5-phosphate + Water + Phosphoenolpyruvic acid <=> 3-Deoxy-D-manno-octulosonate 8-phosphate + Phosphate
Adenosine triphosphate + L-Glutamine + Water + Uridine triphosphate => ADP + Cytidine triphosphate + L-Glutamate + 2 Hydrogen ion + Phosphate
N-Acetyl-D-glucosamine(anhydrous)N-Acetylmuramic acid + Water => N-Acetyl-D-glucosamine + 1,6-Anhydro-N-acetylmuramate (PMID 21988831)
2,3-Bis(3-hydroxytetradecanoyl)-beta-D-glucosaminyl 1-phosphate + UDP-2,3-Bis(3-hydroxytetradecanoyl)glucosamine <=> Hydrogen ion + 2,3,2',3'-Tetrakis(3-hydroxytetradecanoyl)-D-glucosaminyl-1,6-beta-D-glucosamine 1-phosphate + Uridine 5'-diphosphate
(3R)-3-Hydroxybutanoyl-[acyl-carrier protein] <=> But-2-enoyl-[acyl-carrier protein] + Water
1-Deoxy-D-xylulose 5-phosphate + Hydrogen ion + NADPH <=> 2-C-Methyl-D-erythritol-4-phosphate + NADP
Cytidine triphosphate + PA(16:0/16:0) <=> Pyrophosphate + CDP-diacylglycerol
Farnesyl pyrophosphate + 8 Isopentenyl pyrophosphate <=> di-trans,octa-cis-undecaprenyl diphosphate + 8 Pyrophosphate + Undecaprenyl diphosphate
Uridine triphosphate + [Protein-PII] <=> Pyrophosphate + Uridylyl-[protein-PII]
Water + Succinyl-CoA + Tetrahydrodipicolinate <=> Coenzyme A + N-Succinyl-2-amino-6-ketopimelate
Adenosine triphosphate + Uridine 5'-diphosphate <=> ADP + Uridine triphosphate
Adenosine triphosphate + dGDP <=> ADP + dGTP
N-Acetyl-D-glucosamine(anhydrous)N-Acetylmuramyl-tetrapeptide + Water => N-Acetyl-D-glucosamine + 1,6-Anhydrous-N-Acetylmuramyl-tetrapeptide (PMID 21988831)
Carbon dioxide + Water + Phosphoenolpyruvic acid <=> Hydrogen ion + Oxalacetic acid + Phosphate + Hydrogen carbonate
Adenosine triphosphate + L-Lysine + tRNA(Lys) <=> Adenosine monophosphate + Pyrophosphate + L-Lysyl-tRNA
Water + O-Phosphohomoserine <=> Phosphate + L-Threonine
Adenosine triphosphate + 5'-Phosphoribosyl-N-formylglycineamide + L-Glutamine + Water <=> ADP + Phosphoribosylformylglycineamidine + L-Glutamate + Hydrogen ion + Phosphate
Adenosine triphosphate + L-Glutamine + Water + Xanthylic acid => Adenosine monophosphate + L-Glutamate + Guanosine monophosphate + 2 Hydrogen ion + Pyrophosphate
Water + Inosinic acid + NAD <=> Hydrogen ion + NADH + Xanthylic acid
alpha-Ketoisovaleric acid + Acetyl-CoA + Water + a-Ketoisovaleric acid <=> 2-Isopropylmalic acid + Coenzyme A + Hydrogen ion
Adenosine triphosphate + L-Histidine + tRNA(His) <=> Adenosine monophosphate + L-Histidyl-tRNA(His) + Pyrophosphate
2-C-Methyl-D-erythritol-2,4-cyclodiphosphate + 2 Reduced ferredoxin + Oxidized ferredoxin <=> 1-Hydroxy-2-methyl-2-butenyl 4-diphosphate + Water
[Enzyme]-cysteine + L-Cysteine <=> [Enzyme]-S-sulfanylcysteine + L-Alanine
N-Acetyl-D-glucosamine(anhydrous)N-Acetylmuramyl-tripeptide + Water => N-Acetyl-D-glucosamine + 1,6-Anhydrous-N-Acetylmuramyl-tripeptide (PMID 21988831)
Acetyl-CoA + L-Serine <=> O-Acetylserine + Coenzyme A
Water + Myo-inositol 1-phosphate => Inositol + Phosphate
Queuine + 7-Aminomethyl-7-carbaguanine <=> Guanine
Cysteinylglycine + Water => L-Cysteine + Glycine
Adenosine triphosphate + tRNA(Val) + L-Valine <=> Adenosine monophosphate + Pyrophosphate + L-Valyl-tRNA(Val)
S-Adenosylmethionine + rRNA <=> S-Adenosylhomocysteine + rRNA containing N6-methyladenine
Cyclic pyranopterin monophosphate + 2 Sulfur donor <=> Molybdopterin
Guanosine triphosphate + Water <=> Cyclic pyranopterin monophosphate + Pyrophosphate
2-Demethylmenaquinone 8 + Hydrogen ion + NADH => 2-Demethylmenaquinol 8 + NAD (PMID 21988831)
alpha-Ketoglutarate + Oxygen + Taurine <=> Aminoacetaldehyde + Carbon dioxide + Hydrogen ion + Sulfite + Succinic acid
Taurine + alpha-Ketoglutarate + Oxygen <=> Sulfite + Aminoacetaldehyde + Succinic acid + Carbon dioxide
Adenosine monophosphate + Water <=> Adenine + D-Ribose-5-phosphate
4-Amino-5-hydroxymethyl-2-methylpyrimidine + Adenosine triphosphate <=> 4-Amino-2-methyl-5-phosphomethylpyrimidine + ADP + Hydrogen ion + 4-amino-5-phosphonooxymethyl-2-methylpyrimidine
2-Methyl-4-amino-5-hydroxymethylpyrimidine diphosphate + 4-Methyl-5-(2-phosphoethyl)-thiazole + Hydrogen ion <=> Pyrophosphate + Thiamine monophosphate
(S)-4-Amino-5-oxopentanoate <=> 5-Aminolevulinic acid
5-Aminolevulinic acid <=> (S)-4-Amino-5-oxopentanoate